1 reaction in ModelSEED biochemistry, ordered through shared intermediates.

1. 8 Isopentenyldiphosphate + Farnesyldiphosphate => 8 PPi + all-trans-undecaprenyl diphosphate
  Trans-decaprenyltranstransferase, rxn25383; EC 2.5.1.-, 2.5.1.M1

The MetaCyc pathway above is all trans undecaprenyl diphosphate biosynthesis.
Classes: Polyprenyl Biosynthesis; Menaquinol Biosynthesis; Quinol and Quinone Biosynthesis; Cofactor, Prosthetic Group, Electron Carrier, and Vitamin Biosynthesis
Contained in: superpathway of menaquinol-11 biosynthesis